hsa-miR-4533
Homo sapiens, miRTarBase

Content: experimentally tested microRNA to target interactions; genes are those of the organism named

Weak evidence from HITS-CLIP, PMID 19536157 (3):
ALDH1A3, TFDP2, DFFB

Weak evidence from HITS-CLIP, PMID 23313552 (4):
GSN, ZNF426, SELENOI, CARD8

Weak evidence from HITS-CLIP, PMID 23824327 (20):
ZNF766, RUNX1T1, R3HDM2, TRAPPC2L, OTUD7B, LTBR, CCL16, NMNAT1, FPR1, SLC16A13, ZNF674, SS18, COL12A1, NICN1, EMP2, IRGQ, PEAK1, TNFSF15, ZNF708, TMEM87B

Weak evidence from HITS-CLIP, PMID 27418678 (6):
RTKN2 ABLIM1 EFNB1 PDP2 DBN1 ACTC1

Weak evidence from HITS-CLIP, PMID 28735896 (1):
- DPY19L3 (dpy-19 like C-mannosyltransferase 3)

Weak evidence from PAR-CLIP, PMID 20371350 (19):
- ATOX1 (antioxidant 1 copper chaperone)
- BCL7A (BAF chromatin remodeling complex subunit BCL7A)
- CBY1 (chibby 1, beta catenin antagonist)
- COL1A2 (collagen type I alpha 2 chain)
- DIPK2B (divergent protein kinase domain 2B)
- EN2 (engrailed homeobox 2)
- FAM228A (family with sequence similarity 228 member A)
- G3BP1 (G3BP stress granule assembly factor 1)
- HSPB6 (heat shock protein family B (small) member 6)
- IQSEC3 (IQ motif and Sec7 domain ArfGEF 3)
- IWS1 (interacts with SUPT6H, CTD assembly factor 1)
- MARS2 (methionyl-tRNA synthetase 2, mitochondrial)
- PPP2R2A (protein phosphatase 2 regulatory subunit Balpha)
- PRRT2 (proline rich transmembrane protein 2)
- TRIB3 (tribbles pseudokinase 3)
- UNC119B (unc-119 lipid binding chaperone B)
- VAMP3 (vesicle associated membrane protein 3)
- ZNF460 (zinc finger protein 460)
- ZNF813 (zinc finger protein 813)

Weak evidence from PAR-CLIP, PMID 21572407 (3):
ABT1 GNB1 NDRG1

Weak evidence from PAR-CLIP, PMID 22100165 (7):
DCAF4, TRIM25, IKZF5, PDE6D, MRPL3, HMCN1, DRAXIN

Weak evidence from PAR-CLIP, PMID 23446348 (11):
- BGN (biglycan)
- CDC14B (cell division cycle 14B)
- CDK19 (cyclin dependent kinase 19)
- COX6B1 (cytochrome c oxidase subunit 6B1)
- CREBZF (CREB/ATF bZIP transcription factor)
- PEX26 (peroxisomal biogenesis factor 26)
- RPL35A (ribosomal protein L35a)
- SSU72 (SSU72 homolog, RNA polymerase II CTD phosphatase)
- TMEM167A (transmembrane protein 167A)
- TMEM192 (transmembrane protein 192)
- TOR1AIP2 (torsin 1A interacting protein 2)

Weak evidence from PAR-CLIP, PMID 23592263 (98):
ABHD14B, ABHD2, AP2M1, ARHGAP39, ARID1A, ASXL3, ATP5MJ, B4GALT1, B4GALT7, BZW1, CALR, CAVIN1, CDC42SE1, CDH6, CDK14, CIAPIN1, CNBP, DDX11, DLL4, EFHD2, EIF4EBP2, ERG28, FAM131B, FSTL4, GATAD2B,
GBA2, GCK, GID4, GPHA2, GRSF1, HDAC5, HNRNPC, HSPA6, IFNLR1, ISL2, ITM2C, KIAA2013, LCLAT1, LGALS3BP, LRP10, MAX, MPRIP, MSX2, NDUFA11, NFIC, NOC2L, NOLC1, NOVA2, NXN, PABPC1L2A,
PABPC1L2B, PACSIN1, PANK2, PDGFB, PEDS1, PEDS1-UBE2V1, PKM, POM121C, PPP1R11, PRRC2B, PSD4, RASL10B, RNF111, SAMD4B, SDK1, SEH1L, SESN2, SETD5, SGK1, SHMT2, SIX3, SLC20A1, SLC9A1, SP1, TAOK1,
TIPE3, TMBIM6, TMEM254, TMEM37, TMEM43, TNRC6A, TNRC6B, TPM3, TRMT9B, TTLL9, TUBB2A, UBE2S, UBE2V1, UCK2, UNK, VSIR, WDTC1, WRN, ZBTB33, ZFYVE27, ZNF385A, ZNF436, ZNF444

Weak evidence from PAR-CLIP, PMID 24398324 (2):
CSNK1G1, MYH14

Weak evidence from PAR-CLIP, PMID 26701625 (48):
- CCND1 (cyclin D1)
- MAPK8IP3 (mitogen-activated protein kinase 8 interacting protein 3)
- IQSEC2 (IQ motif and Sec7 domain ArfGEF 2)
- PDXK (pyridoxal kinase)
- DLG5 (discs large MAGUK scaffold protein 5)
- C1orf115 (chromosome 1 open reading frame 115)
- TMEM214 (transmembrane protein 214)
- POTEG (POTE ankyrin domain family member G)
- TPI1 (triosephosphate isomerase 1)
- AKT1S1 (AKT1 substrate 1)
- UBR4 (ubiquitin protein ligase E3 component n-recognin 4)
- SBK1 (SH3 domain binding kinase 1)
- CTBP1 (C-terminal binding protein 1)
- FSCN1 (fascin actin-bundling protein 1)
- CRY2 (cryptochrome circadian regulator 2)
- POTEM (POTE ankyrin domain family member M)
- USP12 (ubiquitin specific peptidase 12)
- NAB2 (NGFI-A binding protein 2)
- EIF4H (eukaryotic translation initiation factor 4H)
- LTBP4 (latent transforming growth factor beta binding protein 4)
- PTPN18 (protein tyrosine phosphatase non-receptor type 18)
- ADAMTSL1 (ADAMTS like 1)
- SCGB2A2 (secretoglobin family 2A member 2)
- ADGRF2P (adhesion G protein-coupled receptor F2, pseudogene)
- KRT80 (keratin 80)
- LYPLA2 (lysophospholipase 2)
- PPP1R9B (protein phosphatase 1 regulatory subunit 9B)
- CDKN1A (cyclin dependent kinase inhibitor 1A)
- SBNO1 (strawberry notch homolog 1)
- RALY (RALY heterogeneous nuclear ribonucleoprotein)
- SACK1H (scaffolding CK1 anchoring protein H)
- WBP2 (WW domain binding protein 2)
- GABRQ (gamma-aminobutyric acid type A receptor subunit theta)
- MARCKSL1 (MARCKS like 1)
- CHERP (calcium homeostasis endoplasmic reticulum protein)
- AMBRA1 (autophagy and beclin 1 regulator 1)
- COL1A1 (collagen type I alpha 1 chain)
- HDGF (heparin binding growth factor)
- FOSL1 (FOS like 1, AP-1 transcription factor subunit)
- TMEM138 (transmembrane protein 138)
- PHC2 (polyhomeotic homolog 2)
- KCNK5 (potassium two pore domain channel subfamily K member 5)
- TPD52L2 (TPD52 like 2)
- TOMM40 (translocase of outer mitochondrial membrane 40)
- PHOSPHO1 (phosphoethanolamine/phosphocholine phosphatase 1)
- FOXK1 (forkhead box K1)
- JUNB (JunB proto-oncogene, AP-1 transcription factor subunit)
- EHD2 (EH domain containing 2)

Weak evidence from PAR-CLIP, PMID 27292025 (8):
CBFA2T2 GIPC1 HECW2 NUP205 SLC10A6 SPTBN5 TMEM9 TRAF1
